Relations of Homo sapiens AOPEP in Comparative Toxicogenomics Database, through Pathway Commons
This database curates links between chemicals and genes. Its gene-to-gene pairs are inferred by rule, often only because both genes are linked to the same chemical, so the cited papers may not show a direct effect.

AOPEP has its expression controlled by NOG [PMID 27188386]; TP73.
AOPEP is affected by (-)-epigallocatechin 3-gallate [PMID 22079256]; 17beta-estradiol [PMID 21185374]; 4,4'-sulfonyldiphenol [PMID 31601247]; 8-Br-cAMP [PMID 22079614]; Aflatoxin B2 alpha [PMID 30157460]; Arsenic [PMID 25304211, 32525701]; Arsenic Trioxide [PMID 22521957]; Dasatinib [PMID 20579391]; Lactic Acid [PMID 30851411]; Resveratrol [PMID 23557933]; acrolein [PMID 32699268]; acrylamide [PMID 32763439]; aflatoxin B1 [PMID 22100608, 27153756]; all-trans-retinoic acid [PMID 16249480]; alpha-pinene [PMID 32699268]; avobenzone [PMID 31016361]; benzo[a]pyrene [PMID 20064835, 22316170, 27901495, 30157460]; benzo[e]pyrene [PMID 30157460]; bisphenol A [PMID 31601247]; cadmium dichloride [PMID 26472689]; chromium(6+) [PMID 30690063]; cyclosporin A [PMID 20106945, 25562108]; dorsomorphin [PMID 27188386]; doxorubicin [PMID 29803840]; entinostat [PMID 27188386].
AOPEP is affected by fulvestrant [PMID 31601247]; methapyrilene [PMID 30157460]; methylmercury chloride [PMID 28001369]; ozone [PMID 32699268]; paracetamol [PMID 21420995, 29067470, 33387578]; potassium chromate [PMID 22079256, 22714537]; raloxifene hydrochloride [PMID 21185374]; rotenone [PMID 33512557]; sirolimus [PMID 21245298]; sunitinib [PMID 31533062]; trichostatin A [PMID 24935251, 26272509, 27188386]; tris(2-butoxyethyl) phosphate [PMID 29024780]; valproic acid [PMID 23179753, 26272509, 27188386]; volatile organic compound [PMID 32699268].